NO-sGC-cGMP pathway
Stimulators of Soluble Guanylyl Cyclase: Future Clinical Indications. Bobby D. Nossaman, et al. Ochsner J. 2013 Spring;13(1):147-156. PMC3603178, F1

NO-sGC-cGMP pathway. Agonists such as acetylcholine, bradykinin, and serotonin encourage the production of nitric oxide (NO) though activation of nitric oxide synthase (NOS). Organic nitrate therapy and inhaled NO can stimulate soluble guanylyl cyclase (sGC) when the heme moiety on sGC is in a reduced (ferrous) state. Novel non-NO-dependent sGC stimulators can increase the activity of sGC. Activated sGC stimulates production of cyclic guanosine 3′,5′-monophosphate (cGMP) that through downstream mechanisms elicit relaxation of vascular smooth muscle, inhibition of platelet aggregation, modulation of inflammation, and control of vascular permeability. Phosphodiesterases (PDEs) break down cGMP. Oxidation of the heme moiety in sGC from stress, aging, injury, and the development of tolerance from organic nitrates reduces sGC activation. PDEs break down cGMP, whereas PDE5 inhibitors prevent the breakdown of cGMP. (Adapted with permission from Boerrigter G, Burnett JC Jr. Nitric oxide-independent stimulation of soluble guanylate cyclase with BAY 41-2272 in cardiovascular disease. Cardiovasc Drug Rev. 2007 Spring;25(1):30-45.)

Text mining of the figure suggests these Homo sapiens genes: NOS1, SGCB, NOS2, NOS3
